Organism: Escherichia coli O8 (strain IAI1)

Member: Bifunctional polymyxin resistance protein ArnA, gene arnA (ECIAI1_2331), UniProt B7M5T7, EC 2.1.2.13, 1.1.1.305
  UDP-alpha-D-glucuronate + NAD(+) = UDP-beta-L-threo-pentopyranos-4-ulose + CO2 + NADH [RHEA:24702]
  UDP-4-amino-4-deoxy-beta-L-arabinose + (6R)-10-formyltetrahydrofolate = UDP-4-deoxy-4-formamido-beta-L-arabinose + (6S)-5,6,7,8-tetrahydrofolate + H(+) [RHEA:24706]
  Function: Bifunctional enzyme that catalyzes the oxidative decarboxylation of UDP-glucuronic acid (UDP-GlcUA) to UDP-4-keto-arabinose (UDP-Ara4O) and the addition of a formyl group to UDP-4-amino-4-deoxy-L-arabinose (UDP-L-Ara4N) to form UDP-L-4-formamido-arabinose (UDP-L-Ara4FN). The modified arabinose is attached to lipid A and is required for resistance to polymyxin and cationic antimicrobial peptides.
  Evidence for the pathway: by sequence model
Member: UDP-4-amino-4-deoxy-L-arabinose--oxoglutarate aminotransferase, gene arnB (ECIAI1_2329), UniProt B7M5T5, EC 2.6.1.87
  UDP-4-amino-4-deoxy-beta-L-arabinose + 2-oxoglutarate = UDP-beta-L-threo-pentopyranos-4-ulose + L-glutamate [RHEA:24710]
  Cofactors: pyridoxal 5'-phosphate
  Evidence for the pathway: by sequence model
Member: Undecaprenyl-phosphate 4-deoxy-4-formamido-L-arabinose transferase, gene arnC (ECIAI1_2330), UniProt B7M5T6, EC 2.4.2.53
  UDP-4-deoxy-4-formamido-beta-L-arabinose + di-trans,octa-cis-undecaprenyl phosphate = 4-deoxy-4-formamido-alpha-L-arabinopyranosyl di-trans,octa-cis-undecaprenyl phosphate + UDP [RHEA:27722]
  Location: Cell inner membrane; Multi-pass membrane protein
  Evidence for the pathway: by sequence model
Member: Probable 4-deoxy-4-formamido-L-arabinose-phosphoundecaprenol deformylase ArnD, gene arnD (ECIAI1_2332), UniProt B7M5T8, EC 3.5.1.n3
  4-deoxy-4-formamido-alpha-L-arabinopyranosyl di-trans,octa-cis-undecaprenyl phosphate + H2O = 4-amino-4-deoxy-alpha-L-arabinopyranosyl di-trans,octa-cis-undecaprenyl phosphate + formate [RHEA:27734]
  Function: Catalyzes the deformylation of 4-deoxy-4-formamido-L-arabinose-phosphoundecaprenol to 4-amino-4-deoxy-L-arabinose-phosphoundecaprenol. The modified arabinose is attached to lipid A and is required for resistance to polymyxin and cationic antimicrobial peptides.
  Evidence for the pathway: by sequence model
Member: Probable 4-amino-4-deoxy-L-arabinose-phosphoundecaprenol flippase subunit ArnE, gene arnE (ECIAI1_2335), UniProt B7M5U0
  Location: Cell inner membrane; Multi-pass membrane protein
  Function: Translocates 4-amino-4-deoxy-L-arabinose-phosphoundecaprenol (alpha-L-Ara4N-phosphoundecaprenol) from the cytoplasmic to the periplasmic side of the inner membrane.
  Evidence for the pathway: by sequence model
Member: Probable 4-amino-4-deoxy-L-arabinose-phosphoundecaprenol flippase subunit ArnF, gene arnF (ECIAI1_2336), UniProt B7M5U1
  Location: Cell inner membrane; Multi-pass membrane protein
  Function: Translocates 4-amino-4-deoxy-L-arabinose-phosphoundecaprenol (alpha-L-Ara4N-phosphoundecaprenol) from the cytoplasmic to the periplasmic side of the inner membrane.
  Evidence for the pathway: by sequence model
Member: 2-dehydro-3-deoxyphosphooctonate aldolase, gene kdsA (ECIAI1_1236), UniProt B7LXX2, EC 2.5.1.55
  D-arabinose 5-phosphate + phosphoenolpyruvate + H2O = 3-deoxy-alpha-D-manno-2-octulosonate-8-phosphate + phosphate [RHEA:14053]
  Location: Cytoplasm
  Evidence for the pathway: by sequence model
Member: 3-deoxy-manno-octulosonate cytidylyltransferase, gene kdsB (ECIAI1_0959), UniProt B7M847, EC 2.7.7.38
  3-deoxy-alpha-D-manno-oct-2-ulosonate + CTP = CMP-3-deoxy-beta-D-manno-octulosonate + diphosphate [RHEA:23448]
  Location: Cytoplasm
  Evidence for the pathway: by sequence model

Pathway: lipopolysaccharide biosynthesis (bacterial outer membrane biogenesis) in Escherichia coli O8 (strain IAI1).
